Category: Glycosylphosphatidylinositol deficiency
Organism: Homo sapiens
Source: DisGeNet, disease

Members (2):
PIGM, PIGW